Relations of Homo sapiens SLC4A4 in PathBank, through Pathway Commons
The pairs below are inferred automatically from reactions and complexes. Any citations are for those, not for the pair itself.

SLC4A4 catalyses a step that follows the step catalysed by ALDH6A1; SCN5A [PMID 1309946, 1325650, 7720699, 8626462, 8987816, 9037075 and 51 more]; SCNN1A [PMID 1309946, 1325650, 7720699, 8626462, 8987816, 9037075 and 51 more]; SCNN1B [PMID 1309946, 1325650, 7720699, 8626462, 8987816, 9037075 and 51 more]; SCNN1D [PMID 1309946, 1325650, 7720699, 8626462, 8987816, 9037075 and 51 more]; SCNN1G [PMID 1309946, 1325650, 7720699, 8626462, 8987816, 9037075 and 51 more]; SLC12A1 [PMID 7629105, 8640224, 9235899, 9651366, 10347222, 10362779 and 9 more]; SLC12A3 [PMID 8528245, 8812482, 9235899, 9651366, 10347222, 10362779 and 9 more]; SLC5A5 [PMID 8806637, 9171822, 9235899, 9651366, 10347222, 10362779 and 9 more]; SLC8A1 [PMID 1374913, 8021246, 9235899, 9651366, 10347222, 10362779 and 12 more]; SNTA1; SNTB1; SNTB2.
SLC4A4 catalyses a step that precedes the step catalysed by CHRNA4 [PMID 1309946, 1325650, 7720699, 8626462, 8987816, 9037075 and 47 more]; CHRNB2 [PMID 1309946, 1325650, 7720699, 8626462, 8987816, 9037075 and 47 more]; SCN10A [PMID 1309946, 1325650, 7720699, 8626462, 8987816, 9037075 and 47 more]; SCN1B [PMID 1309946, 1325650, 7720699, 8626462, 8987816, 9037075 and 47 more]; SCN5A [PMID 1309946, 1325650, 7720699, 8626462, 8987816, 9037075 and 47 more]; SCNN1A [PMID 1309946, 1325650, 7720699, 8626462, 8987816, 9037075 and 47 more]; SCNN1B [PMID 1309946, 1325650, 7720699, 8626462, 8987816, 9037075 and 47 more]; SCNN1D [PMID 1309946, 1325650, 7720699, 8626462, 8987816, 9037075 and 47 more]; SCNN1G [PMID 1309946, 1325650, 7720699, 8626462, 8987816, 9037075 and 47 more]; SLC12A1 [PMID 7629105, 8640224, 9235899, 9355073, 9585600, 9651366 and 7 more]; SLC12A3 [PMID 8528245, 8812482, 9235899, 9651366, 10347222, 10362779 and 7 more]; SLC6A2 [PMID 2008212, 9235899, 9651366, 10347222, 10362779, 10545938 and 6 more]; SLC6A3 [PMID 9235899, 9651366, 10347222, 10362779, 10545938, 10889531 and 6 more]; SLC6A4 [PMID 7681602, 9235899, 9651366, 10347222, 10362779, 10545938 and 6 more]; SLC8A1 [PMID 1374913, 8021246, 9235899, 9651366, 10347222, 10362779 and 8 more]; SNTA1; SNTB1; SNTB2.